A drug

[Properties]
Formula: C72H100CoN18O17P
Exact mass: 1578.6583
Mol weight: 1579.58

[Efficacy]
Anti-anemic, Supplement (vitamin B12)

The drug described above: Cobamamide (JAN/INN)
KEGG drug D00042
Also called: Calomide (TN)

[Classification]
Anatomical Therapeutic Chemical (ATC) classification > B BLOOD AND BLOOD FORMING ORGANS > B03 ANTIANEMIC PREPARATIONS > B03B VITAMIN B12 AND FOLIC ACID > B03BA Vitamin B12 (cyanocobalamin and analogues) > B03BA04 Cobamamide
Therapeutic category of drugs in Japan > 3  Agents affecting metabolism > 31  Vitamins > 313  Vitamin B preparations > 3136  Vitamin B12 preparations

[Comment]
Coenzyme form of vitamin B12
Same as: C00194
Therapeutic category: 3136
ATC code: B03BA04
Product: D00042<JP>

[Cross-references]
CAS: 13870-90-1
PubChem: 7847110
J-GLOBAL: J2.221.278H
